YAH1 (SGD:S000006173)
Organism: Saccharomyces cerevisiae S288C
Type: Gene Ontology causal activity model

Annotated activities:
- YAH1 acts in ubiquinone biosynthetic process [mutant phenotype: PMID 20534343]
- YAH1 acts in heme A biosynthetic process [mutant phenotype: PMID 11788607]
- YAH1 acts in iron-sulfur cluster assembly [mutant phenotype: PMID 12970193]
- YAH1 has oxidoreductase activity, acting on NAD(P)H, heme protein as acceptor [mutant phenotype: PMID 11788607]
Other statements:
- YAH1 (located in mitochondrial matrix) [direct assay: PMID 10375636]
- oxidoreductase activity, acting on NAD(P)H, heme protein as acceptor